EC 2.4.1.232: initiation-specific alpha-1,6-mannosyltransferase (BRENDA) (part 2 of 2)
Reaction: Transfers an alpha-D-mannosyl residue from GDP-mannose into lipid-linked oligosaccharide, forming an alpha-(1->6)-D-mannosyl-D-mannose linkage

Zhang, J.; Zhang, Y.; Yang, J.; Kang, L.; EloRM, A.M.; Zhou, H.; Zhao, J. The alpha-1,6-mannosyltransferase VdOCH1 plays a major role in microsclerotium formation and virulence in the soil-borne pathogen Verticillium dahliae (2019), Fungal Biol., 123, 539-546 .
Organisms: Verticillium dahliae
Function: malfunction (the deletion mutant DELTAVdOCH1 is impaired in certain characteristics such as fungal growth, conidia production, and microsclerotia formation. Also, DELTAVdOCH1 mutants are more sensitive to the cell wall perturbing reagents, such as SDS and Congo red, lose their penetration ability through cellophane membrane, and exhibit dramatically decreased pathogenicity to sunflower); physiological function (the enzyme manipulates the biological characteristics, microsclerotia formation and pathogenic ability of Verticillium dahliae in sunflower)
Names used: VdOCH1

Du, T.; Ouyang, H.; Voglmeir, J.; Wilson, I.B.H.; Jin, C. Aspergillus fumigatus Mnn9 is responsible for mannan synthesis and required for covalent linkage of mannoprotein to the cell wall (2019), Fungal Genet. Biol., 128, 20-28 .
Organisms: Aspergillus fumigatus, Aspergillus fumigatus ATCC MYA-4609
Protein: AFUA_2G01450 (Q4WIL2) (i.e. Aspergillus fumigatus strain YJ-407) [Aspergillus fumigatus, Aspergillus fumigatus ATCC MYA-4609]
Function: malfunction (deletion of the mnn9 gene results in an increased sensitivity to calcofluor white, Congo red, or hygromycin B as well as in reduced cell wall components and abnormal polarity. Although there is no major effect on N-glycan synthesis, covalently-linked cell wall mannoprotein Mp1 is significantly reduced in the mutant) [Aspergillus fumigatus]; physiological function (Mnn9 is required for mannan and mannoprotein biosynthesis. The enzyme is essential for cell wall integrity, morphogenesis, and proper localization of cell wall mannoprotein) [Aspergillus fumigatus]
Names used: AFUA_2G01450 (genme name) [Aspergillus fumigatus]; Mnn9 [Aspergillus fumigatus]